Probable tRNA pseudouridine synthase 1 (gene TRUB1, UniProt Q8WWH5, HMDBP09202, locus 10q25.3)

Organism: Homo sapiens
Type: enzyme
EC: 5.4.99.-, 5.4.99.25
Location: Cytoplasmic
General function: Involved in RNA processing
Specific function: May be responsible for synthesis of pseudouridine from uracil in transfer RNAs
Domains: TruB_N (PF01509)

Associated metabolites
Pseudouridine

Gene Ontology
Function: isomerase activity; nucleic acid binding; catalytic activity; intramolecular transferase activity; rna binding; pseudouridine synthase activity; binding
Process: metabolic process; pseudouridine synthesis; rna modification; rna processing; rna metabolic process; cellular macromolecule metabolic process; macromolecule metabolic process

References
PMID 14702039, PMID 15489334, PMID 19413330, PMID 15164054, PMID 17974005, PMID 12736709